NCOA1, nuclear receptor coactivator 1 (Homo sapiens)

Lipid-related gene in the LIPID MAPS Proteome Database (LMP005869). Gene ID 8648. UniProt Q15788.

Synonyms: F-SRC-1; KAT13A; RIP160; SRC1; bHLHe42; bHLHe74
Map Location: 2p23
EC Number: 2.3.1.48
Summary: The protein encoded by this gene acts as a transcriptional coactivator for steroid and nuclear hormone receptors. It is a member of the p160/steroid receptor coactivator (SRC) family and like other family members has histone acetyltransferase activity and contains a nuclear localization signal, as well as bHLH and PAS domains. The product of this gene binds nuclear receptors directly and stimulates the transcriptional activities in a hormone-dependent fashion. Alternatively spliced transcript variants encoding different isoforms have been identified. [provided by RefSeq, Jul 2008]
Catalytic Activity: Acetyl-CoA + [histone] = CoA + acetyl- [histone].
Disease: Note=A chromosomal aberration involving NCOA1 is a cause of rhabdomyosarcoma. Translocation t(2;2)(q35;p23) with PAX3 generates the NCOA1-PAX3 oncogene consisting of the N-terminus part of PAX3 and the C-terminus part of NCOA1. The fusion protein acts as a transcriptional activator. Rhabdomyosarcoma is the most common soft tissue carcinoma in childhood, representing 5-8% of all malignancies in children.
Function: Nuclear receptor coactivator that directly binds nuclear receptors and stimulates the transcriptional activities in a hormone-dependent fashion. Involved in the coactivation of different nuclear receptors, such as for steroids (PGR, GR and ER), retinoids (RXRs), thyroid hormone (TRs) and prostanoids (PPARs). Also involved in coactivation mediated by STAT3, STAT5A, STAT5B and STAT6 transcription factors. Displays histone acetyltransferase activity toward H3 and H4; the relevance of such activity remains however unclear. Plays a central role in creating multisubunit coactivator complexes that act via remodeling of chromatin, and possibly acts by participating in both chromatin remodeling and recruitment of general transcription factors. Required with NCOA2 to control energy balance between white and brown adipose tissues. Required for mediating steroid hormone response. Isoform 2 has a higher thyroid hormone-dependent transactivation activity than isoform 1 and isoform 3. {ECO
Ptm: Sumoylated; sumoylation increases its interaction with PGR and prolongs its retention in the nucleus. It does not prevent its ubiquitination and does not exert a clear effect on the stability of the protein.
Ptm: Ubiquitinated; leading to proteasome-mediated degradation. Ubiquitination and sumoylation take place at different sites.
Similarity: Belongs to the SRC/p160 nuclear receptor coactivator family.
Similarity: Contains 1 bHLH (basic helix-loop-helix) domain.
Similarity: Contains 1 PAS (PER-ARNT-SIM) domain.
Subcellular Location: Nucleus {ECO
Subunit: Interacts with the methyltransferase CARM1 (By similarity). Interacts with NCOA6 and NCOA2. Interacts with the FDL motif of STAT5A and STAT5B. Interacts with the LXXLL motif of STAT6. Interacts with STAT3 following IL-6 stimulation. Interacts with the basal transcription factor GTF2B. Interacts with the histone acetyltransferases EP300 and CREBBP. Interacts with PCAF, COPS5, NR3C1 and TTLL5/STAMP. Interacts with PSMB9. Interacts with UBE2L3; they functionally interact to regulate progesterone receptor transcriptional activity. Interacts with PRMT2 and DDX5. Interacts with ASXL1. Interacts with PRMT6. Interacts (via LXXLL 1, 2 and 3 motifs) with RORC (via AF-2 motif). Interacts in a ligand-dependent fashion with RXRA. {ECO
Tissue Specificity: Widely expressed.
KEGG pathways: Thyroid hormone signaling pathway
Reactome pathways: Activation of gene expression by SREBF (SREBP); Transcriptional activation of mitochondrial biogenesis
GO function: androgen receptor binding (NAS); chromatin binding (IEA); enzyme binding (IPI); histone acetyltransferase activity (IEA); ligand-dependent nuclear receptor binding (IPI); ligand-dependent nuclear receptor transcription coactivator activity (IDA); nuclear hormone receptor binding (IDA); protein N-terminus binding (IPI); RNA polymerase II regulatory region DNA binding (IEA); RNA polymerase II transcription coactivator activity (NAS); signal transducer activity (IEA); transcription coactivator activity (IDA)
GO process: androgen receptor signaling pathway (NAS); cellular lipid metabolic process (TAS); cellular response to hormone stimulus (IEA); cerebellum development (IEA); cerebral cortex development (IEA); estrous cycle phase (IEA); hippocampus development (IEA); histone H4 acetylation (IEA); hypothalamus development (IEA); labyrinthine layer morphogenesis (IEA); lactation (IEA); male gonad development (IEA); male mating behavior (IEA); ovulation cycle (IEA); positive regulation of apoptotic process (IEA); positive regulation of female receptivity (IEA); positive regulation of neuron differentiation (IEA); positive regulation of transcription, DNA-templated (IDA); positive regulation of transcription from RNA polymerase II promoter (IDA); positive regulation of transcription from RNA polymerase II promoter by galactose (IDA); regulation of cellular response to drug (IEA); response to estradiol (IEA); response to progesterone (IEA); response to retinoic acid (IEA); small molecule metabolic process (TAS); transcription, DNA-templated (IDA)
GO component: cytoplasm (IEA); neuron projection (IEA); nuclear chromatin (IDA); nucleoplasm (TAS)
Domains: Domain of unknown function DUF1518; Myc-type, basic helix-loop-helix (bHLH) domain; Nuclear receptor coactivator; Nuclear receptor coactivator 1; Nuclear receptor coactivator Src-1; Nuclear receptor coactivator, Ncoa-type, interlocking; Nuclear receptor coactivator, interlocking; PAS domain; PAS_fold; Steroid receptor coactivator